Relations of Homo sapiens IPO8 in Comparative Toxicogenomics Database, through Pathway Commons
Gene-to-gene relations here were derived automatically, often by joining two papers through a shared chemical. They need not mean that one gene acts on the other.

IPO8 has its state changed by AQP7 [PMID 11972053, 32406909]; AQP9 [PMID 11972053, 19341753, 32406909]; AS3MT [PMID 28537708, 32406909]; CTSL [PMID 23968587, 32406909]; GSTO1 [PMID 16930657, 32406909]; PNP [PMID 12928150, 19248796, 32406909]; SLCO1B1 [PMID 16479312, 32406909].
IPO8 is affected by 1-chloro-2,4-dinitrobenzene; 2,2',4,4'-Tetrabromodiphenyl ether [PMID 31675489]; 2,4-dibromophenyl 2,4,6-tribromophenyl ether [PMID 31675489]; 3,3',5,5'-tetrabromobisphenol A [PMID 31675489]; CGP 52608 [PMID 28238834]; Lactic Acid [PMID 30851411]; N(alpha)-methyl-L-tryptophan [PMID 31054353]; Resveratrol [PMID 23557933]; acrolein [PMID 32699268, 32845096]; aflatoxin B1 [PMID 22100608, 27153756]; alpha-pinene [PMID 32699268]; aristolochic acid A [PMID 33212167]; arsenite(3-) [PMID 32406909]; atrazine [PMID 22378314]; bisphenol A [PMID 31675489]; butanal [PMID 26079696]; cadmium atom [PMID 24376830]; calcitriol [PMID 16847355]; decabromodiphenyl ether [PMID 31675489]; geldanamycin [PMID 26705709]; ivermectin [PMID 32959892]; methylparaben [PMID 31745603]; nickel atom [PMID 23195993]; ozone [PMID 32699268, 32845096]; paracetamol [PMID 21420995, 29067470].
IPO8 is affected by quercetin [PMID 21632981]; temozolomide [PMID 31758290]; valproic acid [PMID 29154799]; volatile organic compound [PMID 32699268].
IPO8 is in a complex with G3BP1; RORA.